Ortholog: biphenyl-4-hydroxylase
KEGG ortholog K20562
Symbol: CYP736A

Functional classification:
  KEGG Orthology (KO) > Brite Hierarchies > Protein families: metabolism > Cytochrome P450
  Cytochrome P450 > Cytochrome P450, plant type > CYP736 family

References:
  Sircar D et al. Biphenyl 4-Hydroxylases Involved in Aucuparin Biosynthesis in Rowan and Apple Are Cytochrome P450 736A Proteins. Plant Physiol 168:428-42 (2015) PMID:25862456 [CYP736A107]
